Relations of Homo sapiens GLYATL3 in Comparative Toxicogenomics Database, through Pathway Commons

GLYATL3 is affected by (+)-catechin [PMID 24763279]; 4,4'-sulfonyldiphenol [PMID 31601247]; aldehyde [PMID 25014914]; benzo[a]pyrene [PMID 27901495]; mancozeb [PMID 33396126].